8-methylquinolin-2(1H)-one (cpd33851) in ModelSEED biochemistry

formula C10H9NO, charge 0, mass 159.187; SMILES Cc1cccc2ccc(=O)[nH]c12; InChIKey XXPVCQMOIBCSDT-UHFFFAOYSA-N

Synonyms: 8-methyl-2-quinolone

MetaCyc CPD-15138; ChEBI 48989

Formed in:
- H2O + Acceptor + 8-methylquinoline <=> Donor-H2 + 8-methylquinolin-2(1H)-one (rxn41009, EC 1.3.99.17)
- H2O + Sulfur-Acceptors + 8-methylquinoline <=> 2 H+ + Donor-H2 + 8-methylquinolin-2(1H)-one (rxn49723)